MYSM1 regulates the proliferation and differentiation mechanism of bovine skeletal muscle satellite cells
MYSM1 regulates the proliferation and differentiation of bovine skeletal muscle satellite cells via BRG1-mediated activation of the AKT/mTOR/NF-κB signaling pathway. Chujie Zhang, et al. Anim Biosci. 2026 Jun;39(6). PMC13243919, F6

MYSM1 regulates the proliferation and differentiation mechanism of bovine skeletal muscle satellite cells. Knocking down MYSM1 reduces BRG1 expression and activates the AKT/mTOR/NF-κB signaling pathway, thereby inhibiting the proliferation and differentiation of bovine skeletal muscle satellite cells. Created with BioRender.com

Candidate Homo sapiens genes, from OCR of the figure and alias matching: PAX7, MYOG, AKT1, MTOR
